Fluoxetine
Daphnia magna, Comparative Toxicogenomics Database, MeSH D005473

Effects on cell and tissue processes:
- Fluoxetine results in decreased lipid biosynthetic process (PMID 26747981)
